MNXR147926: S-alkyl-L-cysteine alkylthiol-lyase (deaminating)

Reaction: pyruvate (MNXM23) + NH4(+) (MNXM729302) + an alkyl thiol (MNXM96537) = S-Alkyl-L-cysteine (MNXM726961) + H2O (WATER)
Not balanced or not checked.
Compounds:
- pyruvate (MNXM23; chebi:15361), C3H3O3, charge -1, SMILES CC(=O)C(=O)[O-]
- NH4(+) (MNXM729302; chebi:28938), H4N, charge 1, SMILES [H][N+]([H])([H])[H]
- an alkyl thiol (MNXM96537; chebi:47908), H4S*, charge 0, SMILES [H]S[*]([H])([H])[H]
- S-Alkyl-L-cysteine (MNXM726961; keggC:C02749), C3H6NO2S*, charge 0, SMILES [*]SC[C@H](N)C(=O)O
- H2O (WATER; mnx:WATER), H2O, charge 0, SMILES [H]O[H]
EC numbers: 4.4.1.13 (cysteine-S-conjugate beta-lyase)

The same reaction in each source database:
- KEGG R02953 (S-alkyl-L-cysteine alkylthiol-lyase (deaminating)): S-Alkyl-L-cysteine + H2O <=> Alkyl thiol + Ammonia + Pyruvate
